(R)-Norreticuline
KEGG compound C06516
Also called: N-Norreticuline

## Properties
- Formula: C18H21NO4
- Exact mass: 315.1471
- Mol weight: 315.36

## Reactions
- S-Adenosyl-L-methionine + (R)-Norreticuline <=> S-Adenosyl-L-homocysteine + (R)-Reticuline (R05216, EC 2.1.1.115)

## Pathways
- Isoquinoline alkaloid biosynthesis (map00950)

## Classification
- Phytochemical compounds > Alkaloids > Alkaloids derived from tyrosine > Isoquinoline alkaloids

## Cross-references
- PubChem: 8747
- ChEBI: 28658
- J-GLOBAL: J836.242D
